Network: HCMV IE2-86 to TNF-NFKB signaling pathway
KEGG network element N00398, Homo sapiens
Type: Pathogen

Definition
IE2-86 -| NFKB

Steps
1) IE2-86 (UL122) inhibits NFKB (NFKB1+RELA).

Perturbants
- K22775 (IE2-86)  UL122; Cytomegalovirus viral transcription factor IE2

Genes
- NFKB1; nuclear factor kappa B subunit 1 (GeneID 4790)
- RELA; RELA proto-oncogene, NF-kB subunit (GeneID 5970)

Network maps
- TNF signaling (nt06516)
- Human cytomegalovirus (HCMV) (nt06167)

Pathways
- Human cytomegalovirus infection (hsa05163)

Diseases
- Cytomegalovirus infection (H00368)

References
- Hancock MH and Nelson JA. Modulation of the NFkappab Signalling Pathway by Human Cytomegalovirus. Virology (Hyderabad) 1:104 (2017)
- Taylor RT and Bresnahan WA. Human cytomegalovirus IE86 attenuates virus- and tumor necrosis factor alpha-induced NFkappaB-dependent gene expression. J Virol 80:10763-71 (2006) doi:10.1128/JVI.01195-06
- Rahman MM and McFadden G. Modulation of NF-kappaB signalling by microbial pathogens. Nat Rev Microbiol 9:291-306 (2011) doi:10.1038/nrmicro2539
